# pentamethylcyclopentadecatrienol synthase
EC 4.2.3.151
Class: Lyases > Carbon-oxygen lyases > Acting on phosphates
Systematic name: geranylgeranyl-diphosphate diphosphate-lyase [(1S,4E,8E,12E)-2,2,5,9,13-pentamethylcyclopentadeca-4,8,12-trien-1-ol-forming]
Also called: DtcycB (gene name)

Reaction
  geranylgeranyl diphosphate + H2O = (1S,4E,8E,12E)-2,2,5,9,13-pentamethylcyclopentadeca-4,8,12-trien-1-ol + diphosphate

Reactions in KEGG
  Geranylgeranyl diphosphate + H2O <=> (1S,4E,8E,12E)-2,2,5,9,13-Pentamethylcyclopentadeca-4,8,12-trien-1-ol + Diphosphate (R10899)

Substrates
  geranylgeranyl diphosphate; H2O

Products
  (1S,4E,8E,12E)-2,2,5,9,13-pentamethylcyclopentadeca-4,8,12-trien-1-ol; diphosphate

Comment
  Requires Mg2+. Isolated from the bacterium Streptomyces sp. SANK 60404. This trifunctional enzyme, which contains a [4Fe-4S] cluster, also produces (R)-nephthenol and (R)-cembrene A. See EC 4.2.3.150, cembrene A synthase and EC 4.2.3.149, nephthenol synthase.

Orthologs
  nephthenol/cembrene A/pentamethylcyclopentadecatrienol synthase (dtcycB, K20505)

History
  EC 4.2.3.151 created 2014

References
  Meguro A et al. Identification and characterization of bacterial diterpene cyclases that synthesize the cembrane skeleton. Chembiochem 14:316-21 (2013) PMID:23386483
